Relations between molecules in a Homo sapiens pathway from PathBank.
The pairs below are inferred automatically from reactions and complexes. Any citations are for those, not for the pair itself.

SLC10A2 controls transport of the chemical cholic acid.

Genes (1): SLC10A2
Small molecules (1): cholic acid

Pathway: Bile Acid Direct Signalling Pathway (2)